Organism: Porphyromonas gingivalis (strain ATCC BAA-308 / W83)

Sub-pathway: L-serine from 3-phospho-D-glycerate
Step 2 of 3: Phosphoserine aminotransferase, gene serC (PG_1278), UniProt Q7MV30, EC 2.6.1.52
  O-phospho-L-serine + 2-oxoglutarate = 3-phosphooxypyruvate + L-glutamate [RHEA:14329]
  4-(phosphooxy)-L-threonine + 2-oxoglutarate = (R)-3-hydroxy-2-oxo-4-phosphooxybutanoate + L-glutamate [RHEA:16573]
  Cofactors: pyridoxal 5'-phosphate
  Location: Cytoplasm
  Function: Catalyzes the reversible conversion of 3-phosphohydroxypyruvate to phosphoserine and of 3-hydroxy-2-oxo-4-phosphonooxybutanoate to phosphohydroxythreonine.
  Evidence for the pathway: by sequence model

Pathway: L-serine biosynthesis (amino-acid biosynthesis) in Porphyromonas gingivalis (strain ATCC BAA-308 / W83).
